A mathematical model (Homo sapiens)

Compartments: cell (size 1) GO:0005623; extracellular space (size 34)

Species
- Akt [cell]: initial 100
- EGF [extracellular space]: initial 1; UniProt P01133 EGF; Reactome REACT_9610
- Erk [cell]: initial 400
- GAB [cell]: initial 225
- GABp [cell]: initial 0
- GABp_GS [cell]: initial 0
- GABp_PI3K [cell]: initial 0
- GABp_RasGAP [cell]: initial 0
- GABp_SHP2 [cell]: initial 0
- GABp_pSHP2 [cell]: initial 0
- GABp_pSHP2_GS [cell]: initial 0
- GS [cell]: initial 200
- I [extracellular space]: initial 0; UniProt P01308 INS; Reactome REACT_5828
- IR [cell]: initial 150
- IRL [cell]: initial 0
- IRS [cell]: initial 300
- IRSp [cell]: initial 0
- IRSp_GS [cell]: initial 0
- IRSp_PI3K [cell]: initial 0
- IRSp_SHP2 [cell]: initial 0
- IRi [cell]: initial 0
- IRp [cell]: initial 0
- IRp_IRS [cell]: initial 0
- IRp_IRSp [cell]: initial 0
- IRp_PI3K [cell]: initial 0
- IRp_RasGAP [cell]: initial 0
- Mek [cell]: initial 200
- Null [cell]: initial 0
- PDK1 [cell]: initial 100
- PI3K [cell]: initial 200
- PIP3 [cell]: initial 0
- PKA [cell]: initial 100
- R [cell]: initial 100
- RE [cell]: initial 0; UniProt P00533 EGFR; UniProt P01133 EGF
- Raf [cell]: initial 100
- RasGAP [cell]: initial 50
- Rd [cell]: initial 0; UniProt P01133 EGF; UniProt P00533 EGFR
- Ri [cell]: initial 0
- Rp [cell]: initial 0; UniProt P01133 EGF; UniProt P00533 EGFR
- Rp_GS [cell]: initial 0; UniProt P00533 EGFR
- Rp_PI3K [cell]: initial 0
- Rp_RasGAP [cell]: initial 0
- Rp_Shc [cell]: initial 0; UniProt P00533 EGFR
- Rp_pShc [cell]: initial 0
- Rp_pShc_GS [cell]: initial 0
- SHP2 [cell]: initial 300
- Shc [cell]: initial 270
- aPX [cell]: initial 0
- aPX_GS [cell]: initial 0
- aRaf [cell]: initial 0
- aSrc [cell]: initial 0
- aaRaf [cell]: initial 0
- amTOR [cell]: initial 0
- bRasGAP [cell]: initial 1e-05
- dRas [cell]: initial 150
- iGS [cell]: initial 0
- iPX [cell]: initial 200
- iSrc [cell]: initial 518
- imGAB [cell]: initial 0
- imGABp [cell]: initial 0
- imIRS [cell]: initial 0
- mGAB [cell]: initial 0
- mGABp [cell]: initial 0
- mGABp_GS [cell]: initial 0
- mGABp_PI3K [cell]: initial 0
- mGABp_RasGAP [cell]: initial 0
- mGABp_SHP2 [cell]: initial 0
- mGABp_pSHP2 [cell]: initial 0
- mGABp_pSHP2_GS [cell]: initial 0
- mIRS [cell]: initial 0
- mIRSp [cell]: initial 0
- mIRSp_GS [cell]: initial 0
- mIRSp_PI3K [cell]: initial 0
- mIRSp_SHP2 [cell]: initial 0
- mPDK1 [cell]: initial 0
- mTOR [cell]: initial 100
- pAkt [cell]: initial 0
- pErk [cell]: initial 0
- pShc [cell]: initial 0
- pShc_GS [cell]: initial 0
- phosphorylated_Akt [cell]: initial 0
- ppAkt [cell]: initial 0
- ppErk [cell]: initial 0
- ppMek [cell]: initial 0
- tRas [cell]: initial 0
- tRas_PI3K [cell]: initial 0

Reactions
1. reaction_1: R [cell] + EGF [extracellular space] <=> RE [cell]
   rate = (k1 * R * EGF - k_1 * RE) * cell
2. reaction_10: Rp_pShc_GS [cell] <=> Rp [cell] + pShc_GS [cell]
   rate = (k_10 * Rp_pShc_GS - k10 * Rp * pShc_GS) * cell
3. reaction_100: IRSp_GS [cell] => GS [cell] + IRS [cell]
   rate = V31 * IRSp_GS / (Km31 + IRSp_GS) * cell
4. reaction_101: IRSp_SHP2 [cell] => IRS [cell] + SHP2 [cell]
   rate = k48 * IRSp_SHP2 * cell
5. reaction_102: mGABp_pSHP2 [cell] => SHP2 [cell] + mGAB [cell]
   rate = k56 * mGABp_pSHP2 * cell
6. reaction_103: mGABp_pSHP2_GS [cell] => GS [cell] + SHP2 [cell] + mGAB [cell]
   rate = k56 * mGABp_pSHP2_GS * cell
7. reaction_104: GABp [cell] => GAB [cell]
   rate = V51 * GABp / (Km51 + GABp) * cell
8. reaction_105: GABp_PI3K [cell] => PI3K [cell] + GAB [cell]
   rate = V51 * GABp_PI3K / (Km51 + GABp_PI3K) * cell
9. reaction_106: GABp_GS [cell] => GS [cell] + GAB [cell]
   rate = V51 * GABp_GS / (Km51 + GABp_GS) * cell
10. reaction_107: GABp_RasGAP [cell] => RasGAP [cell] + GAB [cell]
   rate = V51 * GABp_RasGAP / (Km51 + GABp_RasGAP) * cell
11. reaction_108: GABp_SHP2 [cell] => SHP2 [cell] + GAB [cell]
   rate = k56 * GABp_SHP2 * cell
12. reaction_109: GABp_pSHP2 [cell] => SHP2 [cell] + GAB [cell]
   rate = k56 * GABp_pSHP2 * cell
13. reaction_11: pShc_GS [cell] <=> GS [cell] + pShc [cell]
   rate = (k_11 * pShc_GS - k11 * pShc * GS) * cell
14. reaction_110: GABp_pSHP2_GS [cell] => GS [cell] + SHP2 [cell] + GAB [cell]
   rate = k56 * GABp_pSHP2_GS * cell
15. reaction_111: mGABp_RasGAP [cell] => RasGAP [cell] + mGAB [cell]
   modifiers: mIRSp_SHP2 [cell] (raises the rate), mGABp_SHP2 [cell] (raises the rate), mGABp_pSHP2 [cell] (raises the rate), mGABp_pSHP2_GS [cell] (raises the rate)
   rate = k111 * (mGABp_SHP2 + mGABp_pSHP2 + mGABp_pSHP2_GS + mIRSp_SHP2) * mGABp_RasGAP * cell
16. reaction_112: Rp_RasGAP [cell] => Rp [cell] + RasGAP [cell]
   modifiers: mGABp_SHP2 [cell] (raises the rate), mGABp_pSHP2 [cell] (raises the rate), mGABp_pSHP2_GS [cell] (raises the rate)
   rate = k111 * (mGABp_SHP2 + mGABp_pSHP2 + mGABp_pSHP2_GS) * Rp_RasGAP * cell
17. reaction_113: IRp_RasGAP [cell] => RasGAP [cell] + IRp [cell]
   modifiers: mGABp_SHP2 [cell] (raises the rate), mGABp_pSHP2 [cell] (raises the rate), mGABp_pSHP2_GS [cell] (raises the rate)
   rate = k111 * (mGABp_SHP2 + mGABp_pSHP2 + mGABp_pSHP2_GS) * IRp_RasGAP * cell
18. reaction_114: Rp_RasGAP [cell] => Rp [cell] + RasGAP [cell]
   modifier: mIRSp_SHP2 [cell] (raises the rate)
   rate = k111 * mIRSp_SHP2 * Rp_RasGAP * cell
19. reaction_115: IRp_RasGAP [cell] => RasGAP [cell] + IRp [cell]
   modifier: mIRSp_SHP2 [cell] (raises the rate)
   rate = k111 * mIRSp_SHP2 * IRp_RasGAP * cell
20. reaction_117: mGABp [cell] <=> imGABp [cell]
   modifier: ppErk [cell] (raises the rate)
   rate = (2 * kcat80 * mGABp * ppErk / (Km80 + mGABp) - k_80 * imGABp) * cell
21. reaction_118: imGABp [cell] => imGAB [cell]
   rate = k118 * imGABp * cell
22. reaction_12: Rp [cell] + PI3K [cell] <=> Rp_PI3K [cell]
   rate = (k12 * Rp * PI3K - k_12 * Rp_PI3K) * cell
23. reaction_13: Rp [cell] + RasGAP [cell] <=> Rp_RasGAP [cell]
   rate = (k13 * Rp * RasGAP - k_13 * Rp_RasGAP) * cell
24. reaction_17: Rp [cell] => Null [cell]
   rate = k17 * Rp * cell
25. reaction_18: Rp_GS [cell] => GS [cell]
   rate = k17 * Rp_GS * cell
26. reaction_19: Rp_Shc [cell] => Shc [cell]
   rate = k17 * Rp_Shc * cell
27. reaction_2: 2 RE [cell] <=> Rd [cell]
   rate = (k2 * RE * RE - k_2 * Rd) * cell
28. reaction_20: Rp_pShc [cell] => pShc [cell]
   rate = k17 * Rp_pShc * cell
29. reaction_21: Rp_pShc_GS [cell] => pShc_GS [cell]
   rate = k17 * Rp_pShc_GS * cell
30. reaction_22: Rp_PI3K [cell] => PI3K [cell]
   rate = k17 * Rp_PI3K * cell
31. reaction_23: Rp_RasGAP [cell] => RasGAP [cell]
   rate = k17 * Rp_RasGAP * cell
32. reaction_24: I [extracellular space] + IR [cell] <=> IRL [cell]
   rate = (k24 * IR * I - k_24 * IRL) * cell
33. reaction_25: IRL [cell] => IRp [cell]
   rate = k25 * IRL * cell
34. reaction_26: PI3K [cell] + IRp [cell] <=> IRp_PI3K [cell]
   rate = (k26 * IRp * PI3K - k_26 * IRp_PI3K) * cell
35. reaction_27: RasGAP [cell] + IRp [cell] <=> IRp_RasGAP [cell]
   rate = (k27 * IRp * RasGAP - k_27 * IRp_RasGAP) * cell
36. reaction_28: IRp [cell] + IRS [cell] <=> IRp_IRS [cell]
   rate = (k28 * IRp * IRS - k_28 * IRp_IRS) * cell
37. reaction_29: IRp_IRS [cell] => IRp_IRSp [cell]
   rate = k29 * IRp_IRS * cell
38. reaction_3: Rd [cell] => Rp [cell]
   rate = k3 * Rd * cell
39. reaction_30: IRp_IRSp [cell] <=> IRp [cell] + IRSp [cell]
   rate = (k_30 * IRp_IRSp - k30 * IRp * IRSp) * cell
40. reaction_31: IRSp [cell] => IRS [cell]
   rate = V31 * IRSp / (Km31 + IRSp) * cell
41. reaction_34: IRp [cell] => Null [cell]
   rate = k17 * IRp * cell
42. reaction_35: IRp_PI3K [cell] => PI3K [cell]
   rate = k17 * IRp_PI3K * cell
43. reaction_36: IRp_RasGAP [cell] => RasGAP [cell]
   rate = k17 * IRp_RasGAP * cell
44. reaction_37: IRp_IRS [cell] => IRS [cell]
   rate = k17 * IRp_IRS * cell
45. reaction_38: IRp_IRSp [cell] => IRSp [cell]
   rate = k17 * IRp_IRSp * cell
46. reaction_4: Rp [cell] + GS [cell] <=> Rp_GS [cell]
   rate = (k4 * Rp * GS - k_4 * Rp_GS) * cell
47. reaction_40: iSrc [cell] => aSrc [cell]
   modifiers: Rp [cell] (raises the rate), IRp [cell] (raises the rate)
   rate = kcat40 * iSrc * (Rp + alpha40 * IRp) / (Km40 + iSrc) * cell
48. reaction_41: aSrc [cell] => iSrc [cell]
   rate = V41 * aSrc / (Km41 + aSrc) * cell
49. reaction_42: IRS [cell] + PIP3 [cell] <=> mIRS [cell]
   rate = (k42 * IRS * PIP3 - k_42 * mIRS) * cell
50. reaction_43: mIRS [cell] => mIRSp [cell]
   modifiers: Rp [cell] (raises the rate), IRp [cell] (raises the rate)
   rate = kcat43 * mIRS * (IRp + alpha43 * Rp) / (Km43 + mIRS) * cell
51. reaction_44: mIRSp [cell] => mIRS [cell]
   rate = V31 * mIRSp / (Km31 + mIRSp) * cell
52. reaction_45: GS [cell] + mIRSp [cell] <=> mIRSp_GS [cell]
   rate = (k45 * mIRSp * GS - k_45 * mIRSp_GS) * cell
53. reaction_46: PI3K [cell] + mIRSp [cell] <=> mIRSp_PI3K [cell]
   rate = (k46 * mIRSp * PI3K - k_46 * mIRSp_PI3K) * cell
54. reaction_47: mIRSp [cell] + SHP2 [cell] <=> mIRSp_SHP2 [cell]
   rate = (k47 * mIRSp * SHP2 - k_47 * mIRSp_SHP2) * cell
55. reaction_48: mIRSp_SHP2 [cell] => mIRS [cell] + SHP2 [cell]
   rate = k48 * mIRSp_SHP2 * cell
56. reaction_49: GAB [cell] + PIP3 [cell] <=> mGAB [cell]
   rate = (k49 * GAB * PIP3 - k_49 * mGAB) * cell
57. reaction_5: Rp [cell] + Shc [cell] <=> Rp_Shc [cell]
   rate = (k5 * Rp * Shc - k_5 * Rp_Shc) * cell
58. reaction_50: mGAB [cell] => mGABp [cell]
   modifiers: Rp [cell] (raises the rate), aSrc [cell] (raises the rate)
   rate = kcat50 * mGAB * (Rp + alpha50 * aSrc) / (Km50 + mGAB) * cell
59. reaction_51: mGABp [cell] => mGAB [cell]
   rate = V51 * mGABp / (Km51 + mGABp) * cell
60. reaction_52: GS [cell] + mGABp [cell] <=> mGABp_GS [cell]
   rate = (k52 * mGABp * GS - k_52 * mGABp_GS) * cell
61. reaction_53: PI3K [cell] + mGABp [cell] <=> mGABp_PI3K [cell]
   rate = (k53 * mGABp * PI3K - k_53 * mGABp_PI3K) * cell
62. reaction_54: RasGAP [cell] + mGABp [cell] <=> mGABp_RasGAP [cell]
   rate = (k54 * mGABp * RasGAP - k_54 * mGABp_RasGAP) * cell
63. reaction_55: SHP2 [cell] + mGABp [cell] <=> mGABp_SHP2 [cell]
   rate = (k55 * mGABp * SHP2 - k_55 * mGABp_SHP2) * cell
64. reaction_56: mGABp_SHP2 [cell] => SHP2 [cell] + mGAB [cell]
   rate = k56 * mGABp_SHP2 * cell
65. reaction_57: mGABp_SHP2 [cell] => mGABp_pSHP2 [cell]
   modifiers: Rp [cell] (raises the rate), aSrc [cell] (raises the rate)
   rate = kcat57 * mGABp_SHP2 * (Rp + aSrc) / (Km57 + mGABp_SHP2) * cell
66. reaction_58: mGABp_pSHP2 [cell] => mGABp_SHP2 [cell]
   rate = V58 * mGABp_pSHP2 / (Km58 + mGABp_pSHP2) * cell
67. reaction_59: GS [cell] + mGABp_pSHP2 [cell] <=> mGABp_pSHP2_GS [cell]
   rate = (k59 * mGABp_pSHP2 * GS - k_59 * mGABp_pSHP2_GS) * cell
68. reaction_6: Rp_Shc [cell] => Rp_pShc [cell]
   rate = k6 * Rp_Shc * cell
69. reaction_60: (nothing) => PIP3 [cell]
   modifiers: Rp_PI3K [cell] (raises the rate), IRp_PI3K [cell] (raises the rate), mIRSp_PI3K [cell] (raises the rate), mGABp_PI3K [cell] (raises the rate), tRas_PI3K [cell] (raises the rate)
   rate = k60 * (Rp_PI3K + IRp_PI3K + mIRSp_PI3K + mGABp_PI3K + tRas_PI3K) * cell
70. reaction_61: PIP3 [cell] => Null [cell]
   rate = k61 * PIP3 * cell
71. reaction_62: dRas [cell] => tRas [cell]
   modifiers: Rp_GS [cell] (raises the rate), Rp_pShc_GS [cell] (raises the rate), mIRSp_GS [cell] (raises the rate), mGABp_GS [cell] (raises the rate), mGABp_pSHP2_GS [cell] (raises the rate)
   rate = kcat62 * dRas * (Rp_GS + Rp_pShc_GS + mIRSp_GS + mGABp_GS + mGABp_pSHP2_GS) / (Km62 + dRas) * cell
72. reaction_63: tRas [cell] => dRas [cell]
   modifiers: Rp_RasGAP [cell] (raises the rate), IRp_RasGAP [cell] (raises the rate), mGABp_RasGAP [cell] (raises the rate), bRasGAP [cell] (raises the rate)
   rate = kcat63 * tRas * (bRasGAP + mGABp_RasGAP + Rp_RasGAP + IRp_RasGAP) / (Km63 + tRas) * cell
73. reaction_64: PI3K [cell] + tRas [cell] => tRas_PI3K [cell]
   rate = (k64 * tRas * PI3K - k_64 * tRas_PI3K) * cell
74. reaction_65: Raf [cell] => aRaf [cell]
   modifier: tRas [cell] (raises the rate)
   rate = kcat65 * tRas * Raf / (Km65 + Raf) * cell
75. reaction_66: aRaf [cell] => aaRaf [cell]
   modifier: aSrc [cell] (raises the rate)
   rate = kcat66 * aSrc * aRaf / (Km66 + aRaf) * cell
76. reaction_67: aaRaf [cell] => Raf [cell]
   modifiers: pAkt [cell] (raises the rate), PKA [cell] (raises the rate), ppAkt [cell] (raises the rate)
   rate = (kcat67 * aaRaf * PKA / (Km67 + aaRaf) + alpha67 * aaRaf * (pAkt + beta67 * ppAkt)) * cell
77. reaction_68: Mek [cell] => ppMek [cell]
   modifier: aaRaf [cell] (raises the rate)
   rate = kcat68 * aaRaf * Mek / (Km68 + Mek) * cell
78. reaction_69: ppMek [cell] => Mek [cell]
   rate = V69 * ppMek / (Km69 + ppMek) * cell
79. reaction_7: Rp_pShc [cell] <=> Rp [cell] + pShc [cell]
   rate = (k_7 * Rp_pShc - k7 * Rp * pShc) * cell
80. reaction_70: Erk [cell] => pErk [cell]
   modifier: ppMek [cell] (raises the rate)
   rate = kcat70 * Erk * ppMek / (Km70 + Erk + pErk * Km70 / Km71) * cell
81. reaction_71: pErk [cell] => ppErk [cell]
   modifiers: Erk [cell] (lowers the rate), ppMek [cell] (raises the rate)
   rate = kcat71 * pErk * ppMek / (Km71 + pErk + Erk * Km71 / Km70) * cell
82. reaction_72: ppErk [cell] => pErk [cell]
   rate = V72 * ppErk / (Km72 + ppErk + pErk * Km72 / Km73) * cell
83. reaction_73: pErk [cell] => Erk [cell]
   modifier: ppErk [cell] (lowers the rate)
   rate = V73 * pErk / (Km73 + pErk + ppErk * Km73 / Km72) * cell
84. reaction_74: PIP3 [cell] + PDK1 [cell] <=> mPDK1 [cell]
   rate = (k74 * PDK1 * PIP3 - k_74 * mPDK1) * cell
85. reaction_75: Akt [cell] => pAkt [cell]
   modifier: mPDK1 [cell] (raises the rate)
   rate = kcat75 * mPDK1 * Akt / (Km75 + Akt) * cell
86. reaction_76: pAkt [cell] => Akt [cell]
   rate = V76 * pAkt / (Km76 + pAkt) * cell
87. reaction_77: mTOR [cell] <=> amTOR [cell]
   modifiers: pAkt [cell] (raises the rate), ppAkt [cell] (raises the rate)
   rate = (kcat77 * mTOR * (alpha77 * pAkt + ppAkt) / (Km77 + mTOR) - k_77 * amTOR) * cell
88. reaction_78: pAkt [cell] <=> ppAkt [cell]
   modifier: amTOR [cell] (raises the rate)
   rate = (kcat78 * amTOR * pAkt / (Km78 + pAkt) - k_78 * ppAkt) * cell
89. reaction_79: GS [cell] <=> iGS [cell]
   modifier: ppErk [cell] (raises the rate)
   rate = (kcat79 * ppErk * GS / (Km79 + GS) - k_79 * iGS) * cell
90. reaction_8: pShc [cell] => Shc [cell]
   rate = V8 * pShc / (Km8 + pShc) * cell
91. reaction_80: mGAB [cell] <=> imGAB [cell]
   modifier: ppErk [cell] (raises the rate)
   rate = (kcat80 * mGAB * ppErk / (Km80 + mGAB) - k_80 * imGAB) * cell
92. reaction_81: mIRS [cell] <=> imIRS [cell]
   modifier: amTOR [cell] (raises the rate)
   rate = (kcat81 * mIRS * amTOR / (Km81 + mIRS) - k_81 * imIRS) * cell
93. reaction_82: Rp [cell] => Ri [cell]
   rate = V_82 * Rp / (Km82 + Rp) * cell
94. reaction_83: Ri [cell] => Rd [cell]
   rate = k83 * Ri * cell
95. reaction_84: IRp [cell] => IRi [cell]
   rate = V_84 * IRp / (Km84 + IRp) * cell
96. reaction_85: IRi [cell] => IRL [cell]
   rate = k85 * IRi * cell
97. reaction_88: mIRSp [cell] <=> IRSp [cell] + PIP3 [cell]
   rate = (k_42 * mIRSp - k42 * PIP3 * IRSp) * cell
98. reaction_89: mIRSp_PI3K [cell] <=> PIP3 [cell] + IRSp_PI3K [cell]
   rate = (k_42 * mIRSp_PI3K - k42 * PIP3 * IRSp_PI3K) * cell
99. reaction_9: GS [cell] + Rp_pShc [cell] <=> Rp_pShc_GS [cell]
   rate = (k9 * Rp_pShc * GS - k_9 * Rp_pShc_GS) * cell
100. reaction_90: mIRSp_GS [cell] <=> PIP3 [cell] + IRSp_GS [cell]
   rate = (k_42 * mIRSp_GS - k42 * PIP3 * IRSp_GS) * cell
101. reaction_91: mIRSp_SHP2 [cell] <=> PIP3 [cell] + IRSp_SHP2 [cell]
   rate = (k_42 * mIRSp_SHP2 - k42 * PIP3 * IRSp_SHP2) * cell
102. reaction_92: mGABp [cell] <=> PIP3 [cell] + GABp [cell]
   rate = (k_42 * mGABp - k42 * PIP3 * GABp) * cell
103. reaction_93: mGABp_PI3K [cell] <=> PIP3 [cell] + GABp_PI3K [cell]
   rate = (k_42 * mGABp_PI3K - k42 * PIP3 * GABp_PI3K) * cell
104. reaction_94: mGABp_GS [cell] <=> PIP3 [cell] + GABp_GS [cell]
   rate = (k_42 * mGABp_GS - k42 * PIP3 * GABp_GS) * cell
105. reaction_95: mGABp_RasGAP [cell] <=> PIP3 [cell] + GABp_RasGAP [cell]
   rate = (k_42 * mGABp_RasGAP - k49 * PIP3 * GABp_RasGAP) * cell
106. reaction_96: mGABp_SHP2 [cell] <=> PIP3 [cell] + GABp_SHP2 [cell]
   rate = (k_42 * mGABp_SHP2 - k42 * PIP3 * GABp_SHP2) * cell
107. reaction_97: mGABp_pSHP2 [cell] <=> PIP3 [cell] + GABp_pSHP2 [cell]
   rate = (k_42 * mGABp_pSHP2 - k42 * PIP3 * GABp_pSHP2) * cell
108. reaction_98: mGABp_pSHP2_GS [cell] <=> PIP3 [cell] + GABp_pSHP2_GS [cell]
   rate = (k_42 * mGABp_pSHP2_GS - k42 * PIP3 * GABp_pSHP2_GS) * cell
109. reaction_99: IRSp_PI3K [cell] => PI3K [cell] + IRS [cell]
   rate = V31 * IRSp_PI3K / (Km31 + IRSp_PI3K) * cell

Rules and equations
- k_5 = Kd5 * k5
- k_4 = Kd4 * k4
- k_2 = Kd2 * k2
- k_1 = Kd1 * k1
- k_10 = Kd10 * k10
- k_9 = Kd9 * k9
- k_7 = Kd7 * k7
- k_74 = k74 * Kd74
- k_59 = Kd59 * k59
- k_55 = Kd55 * k55
- k_54 = Kd54 * k54
- k_53 = Kd53 * k53
- k_52 = k52 * Kd52
- k_49 = Kd49 * k49
- k_47 = Kd47 * k47
- k_46 = Kd46 * k46
- k_45 = k45 * Kd45
- k_42 = Kd42 * k42
- k_30 = Kd30 * k30
- k_28 = Kd28 * k28
- k_27 = Kd27 * k27
- k_26 = Kd26 * k26
- k_24 = Kd24 * k24
- k_13 = Kd13 * k13
- k_12 = Kd12 * k12
- k11 = k9
- k_11 = k_9
- EGF_tot = EGF + (RE + 2 * (Rd + Rp + Ri + Rp_GS + Rp_Shc + Rp_pShc + Rp_pShc_GS + Rp_PI3K + Rp_RasGAP)) * cell / extra
- phosphorylated_Akt = pAkt + ppAkt

Parameters
Kd1 = 0.58824 nM; Kd10 = 400 nM; Kd12 = 12.45 nM; Kd13 = 200 nM; Kd2 = 15 nM; Kd24 = 0.029412 nM; Kd26 = 124.5 nM; Kd27 = 2e+06 nM; Kd28 = 3.75 nM; Kd30 = 10 nM; Kd4 = 10 nM; Kd42 = 10 nM
Kd45 = 100000 nM; Kd46 = 1 nM; Kd47 = 1000 nM; Kd49 = 1 nM; Kd5 = 10 nM; Kd52 = 1 nM; Kd53 = 2.5 nM; Kd54 = 66666 nM; Kd55 = 100 nM; Kd59 = 20 nM; Kd7 = 400 nM; Kd74 = 100 nM
Kd9 = 10 nM; Km31 = 143.3 nM; Km40 = 110 nM; Km41 = 50 nM; Km43 = 150 nM; Km50 = 150 nM; Km51 = 130 nM; Km57 = 150 nM; Km58 = 130 nM; Km62 = 50 nM; Km63 = 50 nM; Km65 = 400 nM
Km66 = 10 nM; Km67 = 10000 nM; Km68 = 50 nM; Km69 = 675.299 nM; Km70 = 500 nM; Km71 = 500 nM; Km72 = 500 nM; Km73 = 500 nM; Km75 = 500 nM; Km76 = 1 nM; Km77 = 100 nM; Km78 = 100 nM
Km79 = 5000 nM; Km8 = 100 nM; Km80 = 700 nM; Km81 = 300 nM; Km82 = 50 nM; Km84 = 266 nM; V31 = 333; V41 = 6.66; V51 = 333; V58 = 2; V69 = 16.6; V72 = 33.3
V73 = 23.33; V76 = 16.66; V8 = 200; V_82 = 133; V_84 = 333; alpha40 = 0.00025; alpha43 = 0.05; alpha50 = 0.0001; alpha67 = 1e-06; alpha77 = 0.5; beta67 = 2; k1 = 0.068
k10 = 0.0004; k111 = 0.0133; k118 = 0.001; k12 = 0.00933; k13 = 6.66e-06; k17 = 0.000185; k2 = 0.033; k24 = 0.011322; k25 = 1.66; k26 = 0.00933; k27 = 6.66e-08; k28 = 0.1066
k29 = 0.66; k3 = 0.4; k30 = 0.0066; k4 = 0.000666; k42 = 0.00666; k45 = 0.000666; k46 = 0.00666; k47 = 0.000666; k48 = 0.666; k49 = 0.000666; k5 = 0.0133; k52 = 0.002
k53 = 0.0133; k54 = 1e-05; k55 = 0.000666; k56 = 0.666; k59 = 0.01; k6 = 0.333; k60 = 4.66; k61 = 3.33; k64 = 0; k7 = 0.000666; k74 = 0.00666; k83 = 0.0166
k85 = 0.0166; k9 = 0.00666; k_64 = 2.5; k_77 = 0.666; k_78 = 0.666; k_79 = 6.66e-05; k_80 = 6.66e-05; k_81 = 6.66e-05; kcat40 = 6.6; kcat43 = 33.3; kcat50 = 3333; kcat57 = 0.133
kcat62 = 5.33; kcat63 = 20000; kcat65 = 0.1; kcat66 = 3.33; kcat67 = 0.666; kcat68 = 0.133; kcat70 = 0.333; kcat71 = 0.666; kcat75 = 4.66; kcat77 = 0.666; kcat78 = 0.666; kcat79 = 0.0466
kcat80 = 0.04; kcat81 = 0.166

This is borisov1 (SBML model, repository ICB-DCM/solverstudy).

Organism: Homo sapiens